MTRNR2L4 (MT-RNR2-like 4)
Signalling relations curated in SPIKE. Organism: Homo sapiens.

- Member of: Humanin (family)